One subsystem of iUMN146_1321, a genome-scale metabolic model of Escherichia coli UM146: 27 reactions and 33 genes.

1. Aconitate isomerase (spontaneous), EC 5.3.3.7
   Trans-Aconitate <-> Cis-Aconitate  (cytosol)
   Genes: none (spontaneous)
   Rhea 17266, 17268; KEGG R02244; MetaNetX MNXR95382

2. Trans-aconitate methyltransferase, EC 2.1.1.144
   Trans-Aconitate + S-Adenosyl-L-methionine -> E-3-carboxy-2-pentenedioate 6-methyl ester + S-Adenosyl-L-homocysteine  (cytosol)
   Genes: UM146_09420
   Rhea 14971, 14970; KEGG R05763; MetaNetX MNXR95383

3. Apolipoprotein N-acyltransferase (phosphatidylethanolamine, periplasm)
   Applipoprotein + Phosphatidylethanolamine (dihexadecanoyl, n-C16:0) -> 2-Acyl-sn-glycero-3-phosphoethanolamine (n-C16:0) + Lipoprotein  (periplasm)
   Genes: lnt and UM146_08770
   MetaNetX MNXR95782

4. Apolipoprotein N-acyltransferase (phosphatidylglycerol, periplasm)
   Applipoprotein + Phosphatidylglycerol (dihexadecanoyl, n-C16:0) -> 2-Acyl-sn-glycero-3-phosphoglycerol (n-C16:0) + Lipoprotein  (periplasm)
   Genes: lnt and UM146_08770
   MetaNetX MNXR95784

5. Carbamate kinase, EC 2.7.2.2
   ATP + CO2 + Ammonium <-> ADP + Carbamoyl phosphate + 2 H+  (cytosol)
   Genes: UM146_14755 or UM146_15690 or UM146_02150
   Rhea 10154, 10152; KEGG R00150; MetaNetX MNXR96482

6. Catalase, EC 1.11.1.21, 1.11.1.6
   2 Hydrogen peroxide -> 2 H2O + O2  (cytosol)
   Genes: katE or UM146_19970
   Rhea 20309, 20310; KEGG R00009; MetaNetX MNXR96455 Closed in the default model.

7. Cyanide sulfurtransferase, EC 2.8.1.1
   Hydrogen cyanide + Thiosulfate -> H+ + Sulfite + Thiocyanate  (cytosol)
   Genes: glpE
   Rhea 16883, 16884; KEGG R01931; MetaNetX MNXR138187

8. Choline dehydrogenase, EC 1.1.1.1
   Choline + Nicotinamide adenine dinucleotide -> Betaine aldehyde + H+ + Nicotinamide adenine dinucleotide - reduced  (cytosol)
   Genes: UM146_15745
   Rhea 33054, 33052; KEGG R08557; MetaNetX MNXR96697

9. Betaine-aldehyde dehydrogenase, EC 1.2.1.8
   Betaine aldehyde + H2O + Nicotinamide adenine dinucleotide -> Glycine betaine + 2 H+ + Nicotinamide adenine dinucleotide - reduced  (cytosol)
   Genes: UM146_15740
   Rhea 15305, 15306; KEGG R02565; MetaNetX MNXR96237

10. Betaine-aldehyde dehydrogenase, EC 1.2.1.8
   Betaine aldehyde + H2O + Nicotinamide adenine dinucleotide phosphate -> Glycine betaine + 2 H+ + Nicotinamide adenine dinucleotide phosphate - reduced  (cytosol)
   Genes: UM146_15740
   Rhea 30070, 30069; KEGG R02566; MetaNetX MNXR96238

11. DsbA protein reoxidation reaction (aerobic)
   Periplasmic protein disulfide isomerase I (reduced) [periplasm] + Ubiquinone-8 [cytosol] -> Periplasmic protein disulfide isomerase I (oxidized) [periplasm] + Ubiquinol-8 [cytosol]
   Genes: UM146_19530 and UM146_11160
   MetaNetX MNXR97791

12. DsbA protein reoxidation reaction (anaerobic)
   Periplasmic protein disulfide isomerase I (reduced) [periplasm] + Menaquinone 8 [cytosol] -> Periplasmic protein disulfide isomerase I (oxidized) [periplasm] + Menaquinol 8 [cytosol]
   Genes: UM146_19530 and UM146_11160
   MetaNetX MNXR97792

13. DsbC:glutathione thiotransferase
   Protein disulfide isomerase II (oxidized) + 2 Reduced glutathione -> Protein disulfide isomerase II (reduced) + Oxidized glutathione  (periplasm)
   Genes: UM146_02055
   MetaNetX MNXR97793

14. DsbD reductase
   Fused thiol:disulfide interchange protein (oxidized) + Reduced thioredoxin -> Fused thiol:disulfide interchange protein (reduced) + Oxidized thioredoxin  (cytosol)
   Genes: (dipZ and UM146_03805) or (dipZ and trxA)
   MetaNetX MNXR97794

15. DsbG:glutathione thiotransferase
   Periplasmic disulfide isomerase/thiol-disulphide oxidase (oxidized) + 2 Reduced glutathione -> Periplasmic disulfide isomerase/thiol-disulphide oxidase (reduced) + Oxidized glutathione  (periplasm)
   Genes: dsbG
   MetaNetX MNXR97795

16. Flavodoxin reductase (NADPH)
   2 Flavodoxin semi oxidized + Nicotinamide adenine dinucleotide phosphate - reduced -> 2 Flavodoxin reduced + H+ + Nicotinamide adenine dinucleotide phosphate  (cytosol)
   Genes: (UM146_14135 and UM146_19850) or (UM146_02045 and UM146_19850)
   MetaNetX MNXR99599

17. Glutaredoxin reductase, EC 1.8.4.2
   Glutaredoxin (oxidized) + 2 Reduced glutathione -> Glutaredoxin (reduced) + Oxidized glutathione  (cytosol)
   Genes: UM146_12010 or UM146_18215 or UM146_08880 or grxA
   MetaNetX MNXR100431

18. Glutathione peridoxase, EC 1.11.1.9
   2 Reduced glutathione + Hydrogen peroxide -> Oxidized glutathione + 2 H2O  (cytosol)
   Genes: btuE
   Rhea 16833, 16836; KEGG R00274; MetaNetX MNXR100446

19. HCO3 equilibration reaction, EC 4.2.1.1
   CO2 + H2O <-> H+ + Bicarbonate  (cytosol)
   Genes: UM146_23435
   Rhea 10749, 10748; KEGG R10092, R00132; MetaNetX MNXR100482

20. Oxamate transcarbamoylase, EC 2.1.3.5
   Oxalureate + Phosphate -> Carbamoyl phosphate + Oxamate  (cytosol)
   Rhea 22986, 22985; KEGG R02937; MetaNetX MNXR102236

21. Phosphonate hydrogenase (periplasm)
   H2O + Phosphonate -> Hydrogen + Phosphate  (periplasm)
   Genes: UM146_15450
   Rhea 29453, 29454; MetaNetX MNXR103149

22. Selenophosphate synthase, EC 2.7.9.3
   ATP + H2O + Selenide -> AMP + Phosphate + Selenophosphate  (cytosol)
   Genes: UM146_08325
   Rhea 18740, 18739; KEGG R03595; MetaNetX MNXR104322

23. Superoxide dismutase, EC 1.15.1.1
   2 H+ + 2 Superoxide anion -> Hydrogen peroxide + O2  (cytosol)
   Genes: UM146_19770 or UM146_08870
   Rhea 20696, 20699; KEGG R00275; MetaNetX MNXR104498 Closed in the default model.

24. Superoxide dismutase, EC 1.15.1.1
   2 H+ + 2 Superoxide anion -> Hydrogen peroxide + O2  (periplasm)
   Genes: UM146_08920
   Rhea 20696, 20699; KEGG R00275; MetaNetX MNXR104498 Closed in the default model.

25. Hydrogen peroxide reductase (thioredoxin), EC 1.11.1.15, 1.11.1.16
   Hydrogen peroxide + Reduced thioredoxin -> 2 H2O + Oxidized thioredoxin  (cytosol)
   Genes: (bcp and trxA) or (bcp and UM146_03805) or btuE
   MetaNetX MNXR104815

26. Uricase, EC 1.7.3.3
   2 H2O + O2 + Urate -> Allantoin + CO2 + Hydrogen peroxide  (cytosol)
   Rhea 30654, 30652; MetaNetX MNXR105159

27. Flavodoxin reductase (NADPH), EC 1.19.1.1
   Flavodoxin (oxidized) - obsolete + H+ + Nicotinamide adenine dinucleotide phosphate - reduced -> Flavodoxin (reduced) - obsolete + Nicotinamide adenine dinucleotide phosphate  (cytosol)
   Genes: (UM146_14135 and UM146_19850) or (UM146_02045 and UM146_19850)
   KEGG R11485; MetaNetX MNXR99598

Subsystem: Unassigned